3-oxooctanoyl-[ACP] + NADPH + H(+) = (3R)-hydroxyoctanoyl-[ACP] + NADP(+)
Rhea reaction RHEA:41840

Participants:
- 3-oxooctanoyl-[ACP]: GENERIC:9633; reactive part O-(S-3-oxooctanoylpantetheine-4'-phosphoryl)-L-serine residue (CHEBI:78460)
- NADPH [NADPH(4−)]: CHEBI:57783; formula C21H26N7O17P3, charge -4; SMILES NC(=O)C1=CN([C@@H]2O[C@H](COP(=O)([O-])OP(=O)([O-])OC[C@H]3O[C@@H](n4cnc5c(N)ncnc54)[C@H](OP(=O)([O-])[O-])[C@@H]3O)[C@@H](O)[C@H]2O)C=CC1
- H(+) [hydron]: CHEBI:15378; formula H, charge 1; SMILES [H+]
- (3R)-hydroxyoctanoyl-[ACP]: GENERIC:9634; reactive part O-(S-3R-hydroxyoctanoylpantetheine-4'-phosphoryl)-L-serine residue (CHEBI:78461)
- NADP(+) [NADP(3−)]: CHEBI:58349; formula C21H25N7O17P3, charge -3; SMILES NC(=O)c1ccc[n+]([C@@H]2O[C@H](COP(=O)([O-])OP(=O)([O-])OC[C@H]3O[C@@H](n4cnc5c(N)ncnc54)[C@H](OP(=O)([O-])[O-])[C@@H]3O)[C@@H](O)[C@H]2O)c1
Reaction SMILES (left to right): *N[C@@H](COP(=O)([O-])OCC(C)(C)[C@@H](O)C(=O)NCCC(=O)NCCSC(=O)CC(=O)CCCCC)C(*)=O.NC(=O)C1=CN([C@@H]2O[C@H](COP(=O)([O-])OP(=O)([O-])OC[C@H]3O[C@@H](N4C=NC5=C4N=CN=C5N)[C@H](OP(=O)([O-])[O-])[C@@H]3O)[C@@H](O)[C@H]2O)C=CC1.[H+]>>*N[C@@H](COP(=O)([O-])OCC(C)(C)[C@@H](O)C(=O)NCCC(=O)NCCSC(=O)C[C@H](O)CCCCC)C(*)=O.NC(=O)C1=CC=C[N+]([C@@H]2O[C@H](COP(=O)([O-])OP(=O)([O-])OC[C@H]3O[C@@H](N4C=NC5=C4N=CN=C5N)[C@H](OP(=O)([O-])[O-])[C@@H]3O)[C@@H](O)[C@H]2O)=C1
Status: approved, chemically balanced.

Enzymes curated in Swiss-Prot (6 proteins, 6 organisms):
- Escherichia coli (strain K12): fabG, 3-oxoacyl-[acyl-carrier-protein] reductase FabG (P0AEK2; physiological direction left-to-right; experimental; PMID:10629181)
- Homo sapiens (Human): FASN, Fatty acid synthase (P49327; physiological direction left-to-right; experimental; PMID:7567999, PMID:8962082, PMID:9356448)
- Bos taurus (Bovine): FASN, Fatty acid synthase (Q71SP7; physiological direction left-to-right; curator inference; PMID:16772574)
- Gallus gallus (Chicken): FASN, Fatty acid synthase (P12276; physiological direction left-to-right; by similarity)
- Mus musculus (Mouse): Fasn, Fatty acid synthase (P19096; physiological direction left-to-right; by similarity)
- Rattus norvegicus (Rat): Fasn, Fatty acid synthase (P12785; physiological direction left-to-right; by similarity)

Literature: PMID:7567999, PMID:9356448, PMID:10629181, PMID:8962082
